Lumateperone tosylate (USAN)
KEGG drug D11170
Also called: Caplyta (TN)

## Properties
* Formula: C24H28FN3O. C7H8O3S
* Exact mass: 565.2411
* Mol weight: 565.70

## Efficacy
* Antipsychotic

## Diseases
* Schizophrenia
* Bipolar I or II disorder

## Targets
* HTR2A
* DRD2

## Pathways of the targets
* Neuroactive ligand-receptor interaction (hsa04080)
* Serotonergic synapse (hsa04726)
* Dopaminergic synapse (hsa04728)

## Classification
* Anatomical Therapeutic Chemical (ATC) classification > N NERVOUS SYSTEM > N05 PSYCHOLEPTICS > N05A ANTIPSYCHOTICS > N05AD Butyrophenone derivatives > N05AD10 Lumateperone
* USP drug classification > Antipsychotics > 2nd Generation/Atypical > Lumateperone
* Target-based classification of drugs > G Protein-coupled receptors > Rhodopsin family > Dopamine > DRD2
* Target-based classification of drugs > G Protein-coupled receptors > Rhodopsin family > Serotonin > HTR2A
* New drug approvals in the USA [br08319.html] > New molecular entities and new therapeutic biological products
* New drug approvals in the USA, Europe and Japan [br08328.html] > Approval dates by FDA, EMA and PMDA

## Comment
* Treatment of schizophrenia, bipolar disorder and behavioral and sleep disturbances
* ATC code: N05AD10
* Chemical structure group: DG02937
* Product (DG02937): D11170<US>

## Cross-references
* CAS: 1187020-80-9
* PubChem: 376219094
